Automatic matches of the figure's words to Homo sapiens gene names (unchecked): SOX2, NANOG, SOX17, FOXA2, CDH5, CD34, EGF, SAG, CD4, HOPX, MUC5AC, FOXP2, SOX9, AQP5
Automatic matches of the figure's words to Mus musculus gene names (unchecked): Sox2, Nanog, Sox17, Foxa2, Bmp4, Cdh5, Cd34, Flt3l, Fgf4, Egf, Sag, Cd4, Fgf7, Fgf10, Hopx, Muc5ac, Foxp2, Sox9, spc, Aqp5

Caption: Schema of directed differentiation of iPSCs to lymphocytes, alveolar cells and lung organoids in vitro. hiPSCs in a monolayer are directed to an endoderm fate by inhibiting the TGFβ and BMP pathways and subsequently to early ventral anterior foregut cells by activating WNT and FGF signaling along with the TGFβ and BMP pathways. The anterior foregut cells are directed toward a lung progenitor cell fate by stimulating the WNT, FGF and RA signaling pathways. Downstream differentiation of lung progenitors can be achieved by employing protocols that activate FGF, WNT and RA signaling or by simultaneously activating the RA pathway and inhibiting the BMP pathway to derive lung organoids and alveolar cell types, respectively. By recapitulating key stages of lymphocyte development, T and NK cells can be derived from iPSCs. First, the iPSCs are induced to hematopoietic stem cell phenotypes, which undergo further specification, giving rise to hematopoietic progenitor cells using cytokines and factors activating the TGFβ and FGF signaling pathways. The hematopoietic progenitors can be directed toward a T-cell fate using a co-culture system in the presence of molecules that primarily activate the Notch pathway. NK cell derivation from hematopoietic progenitor cells requires the presence of various cytokines. The markers of each of the cell types are shown in blue. The signaling pathways are shown in red when inhibited and in green when stimulated. Small molecules and recombinant proteins used for directed differentiation processes are shown in purple. ATRA, all-trans retinoic acid; BMP, bone morphogenic protein; EGF, epidermal growth factor; FGF, fibroblast growth factor; OCT4, octamer-binding transcription factor 4; RA, retinoic acid; SAG, smoothened agonist; SCF, stem cell factor; SOX2, sex-determining region Y box; SSEA4, stage-specific embryonic antigen 4; TGFβ, transforming growth factor beta; VEGF, vascular endothelial growth factor. (Color version of figure is available online.)
Paper: Induced pluripotent stem cell-based disease modeling and prospective immune therapy for coronavirus disease 2019. Koushik Chakrabarty, et al. Cytotherapy. 2022 Mar;24(3):235-248. PMC8437760, F2
Pathway figure: Induced pluripotent stem cell-based disease modeling and prospective immune therapy for coronavirus disease 2019
